Oxidative Phosphorylation (SMP0002362, PW002461)

Organism: Saccharomyces cerevisiae
Category: Metabolic

Summary:
The process of oxidative phosphorylation involves multiple interactions of ubiquinone with succinic acid, resulting in a fumaric acid and ubiquinol. Ubiquinone interacts with succinic acid through a succinate:quinone oxidoreductase resulting in a fumaric acid an ubiquinol. This enzyme has various cofactors, ferroheme b, 2FE-2S, FAD, and 3Fe-4S iron-sulfur cluster. Then 2 ubiquinol interact with oxygen and 4 hydrogen ion through a cytochrome bd-I terminal oxidase resulting in a 4 hydrogen ion transferred into the periplasmic space, 2 water returned into the cytoplasm and 2 ubiquinone, which stay in the inner membrane. The ubiquinone interacts with succinic acid through a succinate:quinone oxidoreductase resulting in a fumaric acid an ubiquinol. Then 2 ubiquinol interacts with oxygen and 4 hydrogen ion through a cytochrome bd-II terminal oxidase resulting in a 4 hydrogen ion transferred into the periplasmic space, 2 water returned into the cytoplasm and 2 ubiquinone, which stay in the inner membrane. The ubiquinone interacts with succinic acid through a succinate:quinone oxidoreductase resulting in a fumaric acid an ubiquinol. The 2 ubiquinol interact with oxygen and 8 hydrogen ion through a cytochrome bo terminal oxidase resulting in a 8 hydrogen ion transferred into the periplasmic space, 2 water returned into the cytoplasm and 2 ubiquinone, which stays in the inner membrane. The ubiquinone then interacts with 5 hydrogen ion through a NADH dependent ubiquinone oxidoreductase I resulting in NAD, hydrogen ion released into the periplasmic space and an ubiquinol. The ubiquinol is then processed reacting with oxygen, and 4 hydrogen through a ion cytochrome bd-I terminal oxidase resulting in 4 hydrogen ions released into the periplasmic space, 2 water molecules into the cytoplasm and 2 ubiquinones. The ubiquinone then interacts with 5 hydrogen ion through a NADH dependent ubiquinone oxidoreductase I resulting in NAD, hydrogen ion released into the periplasmic space and an ubiquinol. The 2 ubiquinol interact with oxygen and 8 hydrogen ion through a cytochrome bo terminal oxidase resulting in a 8 hydrogen ion transferred into the periplasmic space, 2 water returned into the cytoplasm and 2 ubiquinone, which stays in the inner membrane.

Metabolites:
Fumaric acid; Hydrogen Ion; NAD; NADH; Oxygen; Succinic acid; Ubiquinol-1; Ubiquinone-1; Water

Steps:
1. Oxygen [Cytosol] + 8 Hydrogen Ion [Cytosol] + 2 Ubiquinol-1 [Inner Membrane] => 2 Water [Cytosol] + 8 Hydrogen Ion [Periplasmic Space] + 2 Ubiquinone-1 [Inner Membrane]; catalyst: cytochrome bo terminal oxidase in Inner Membrane
2. NADH [Cytosol] + 5 Hydrogen Ion [Cytosol] + Ubiquinone-1 [Inner Membrane] => Hydrogen Ion [Periplasmic Space] + NAD [Cytosol] + Ubiquinol-1 [Inner Membrane]; catalyst: NADH:ubiquinone oxidoreductase I in Inner Membrane; EC 1.6.99.5
3. 2 Ubiquinol-1 [Inner Membrane] + Oxygen [Cytosol] + 4 Hydrogen Ion [Cytosol] => 2 Ubiquinone-1 [Inner Membrane] + 2 Water [Cytosol] + 4 Hydrogen Ion [Periplasmic Space]; catalyst: cytochrome bd-I terminal oxidase in Inner Membrane; EC 1.10.3.14
4. Succinic acid + Ubiquinone-1 => Fumaric acid + Ubiquinol-1; catalyst: succinate:quinone oxidoreductase
5. Oxygen [Cytosol] + 2 Ubiquinol-1 [Inner Membrane] + 4 Hydrogen Ion [Cytosol] => 2 Water [Cytosol] + 4 Hydrogen Ion [Periplasmic Space] + 2 Ubiquinone-1 [Inner Membrane]; catalyst: cytochrome bd-II terminal oxidase in Inner Membrane; EC 1.10.3.10

Linked pathways:
Porphyrin Metabolism (SMP0000953)

References:
PMID 3122832, PMID 8892824, PMID 1850294, PMID 22392981, PMID 6365921